SQRDL: innate immunity interactions
Curated in InnateDB. Organism: Homo sapiens.

- SMAD2 interacts with SQRDL (physical association). tandem affinity purification, keratinocyte, keratinocyte cell line, PMID 18729074; affinity chromatography technology, PMID 18729074
- SQRDL interacts with SMAD3 (physical association). tandem affinity purification, keratinocyte, keratinocyte cell line, PMID 18729074; affinity chromatography technology, PMID 18729074